# 2-phospho-L-lactate/phosphoenolpyruvate guanylyltransferase
KEGG ortholog K14941
Symbol: cofC, fbiD
EC: 2.7.7.68, 2.7.7.105

Reactions catalysed
  (2S)-2-Phospholactate + GTP <=> (2S)-Lactyl-2-diphospho-5'-guanosine + Diphosphate (R09397)
  Phosphoenolpyruvate + GTP <=> Enolpyruvoyl-2-diphospho-5'-guanosine + Diphosphate (R12646)

Pathways
  Methane metabolism (map00680)
  Metabolic pathways (map01100)
  Microbial metabolism in diverse environments (map01120)
  Biosynthesis of cofactors (map01240)

Modules
  F420 biosynthesis, archaea (M00378)

Functional classification
  Enzymes > 2. Transferases > 2.7  Transferring phosphorus-containing groups > 2.7.7  Nucleotidyltransferases > 2.7.7.68  2-phospho-L-lactate guanylyltransferase
  Enzymes > 2. Transferases > 2.7  Transferring phosphorus-containing groups > 2.7.7  Nucleotidyltransferases > 2.7.7.105  phosphoenolpyruvate guanylyltransferase

Genes in model organisms
  Mycobacterium tuberculosis H37Rv: Rv2983

Cross-references
  COG: COG1920
  GO: 0043814

References
  Grochowski LL et al. Identification and characterization of the 2-phospho-L-lactate guanylyltransferase involved in coenzyme F420 biosynthesis. Biochemistry 47:3033-7 (2008) doi:10.1021/bi702475t
